dl-Methylephedrine hydrochloride and diprophylline
KEGG drug D04342
Also called: Anysumer F (TN)

## Properties
  Component: dl-Methylephedrine hydrochloride, Diprophylline

## Efficacy
  Antiasthmatic, Antitussive

## Class
  Respiratory system agent
  DG03282  Ephedrine-containing preparation

## Classification
  Anatomical Therapeutic Chemical (ATC) classification > R RESPIRATORY SYSTEM > R03 DRUGS FOR OBSTRUCTIVE AIRWAY DISEASES > R03D OTHER SYSTEMIC DRUGS FOR OBSTRUCTIVE AIRWAY DISEASES > R03DA Xanthines > R03DA51 Diprophylline, combinations
  Therapeutic category of drugs in Japan > 2  Agents affecting individual organs > 22  Respiratory organ agents > 225  Bronchodilators > 2259  Others
  Drug groups > Respiratory system agent > DG03282  Ephedrine-containing preparation

## Comment
  Therapeutic category: 2259
  ATC code: R03DA51
  Product: D04342<JP>

## Cross-references
  PubChem: 17398063
